SETD4 (Homo sapiens): relations recorded in Comparative Toxicogenomics Database
This database curates links between chemicals and genes. Its gene-to-gene pairs are inferred by rule, often only because both genes are linked to the same chemical, so the cited papers may not show a direct effect.

SETD4 has its expression controlled by INS [PMID 28628672].
SETD4 is affected by 3-isobutyl-1-methyl-7H-xanthine [PMID 28628672]; CGP 52608 [PMID 28238834]; N(alpha)-methyl-L-tryptophan [PMID 31054353]; acetaldehyde [PMID 23416264]; all-trans-retinoic acid [PMID 33167477]; aristolochic acid A [PMID 33212167]; bisphenol A [PMID 20678512, 31601247]; bisphenol F [PMID 28628672]; cadmium atom [PMID 35301059]; copper(II) sulfate [PMID 19549813]; crocidolite asbestos [PMID 25351596]; dexamethasone [PMID 28628672]; dicrotophos [PMID 28302478]; indometacin [PMID 28628672]; silicon dioxide [PMID 23221170, 25351596].
SETD4 is in a complex with RORA.